Organism: Escherichia coli O81 (strain ED1a)

Sub-pathway: AMP from IMP
Step 1 of 2: Adenylosuccinate synthetase, gene purA (ECED1_4962), UniProt B7MSJ5, EC 6.3.4.4
  IMP + L-aspartate + GTP = N(6)-(1,2-dicarboxyethyl)-AMP + GDP + phosphate + 2 H(+) [RHEA:15753]
  Cofactors: Mg(2+)
  Location: Cytoplasm
  Evidence for the pathway: by sequence model

Pathway: AMP biosynthesis via de novo pathway (purine metabolism) in Escherichia coli O81 (strain ED1a).
